Compound: 4,4-Bis(4-hydroxyphenyl)heptane
KEGG compound C15211

Properties:
  Formula: C19H24O2
  Exact mass: 284.1776
  Mol weight: 284.39

Cross-references:
  PubChem: 17396208
  ChEBI: 79724
  NIKKAJI: J1.340.096B
